AMP biosynthesis via salvage pathway in Bradyrhizobium diazoefficiens (strain JCM 10833 / BCRC 13528 / IAM 13628 / NBRC 14792 / USDA 110)

Class: Purine metabolism

Sub-pathway: AMP from adenine
Step 1 of 1: Adenine phosphoribosyltransferase, gene apt (blr2490), UniProt Q89SB5, EC 2.4.2.7
  AMP + diphosphate = 5-phospho-alpha-D-ribose 1-diphosphate + adenine [RHEA:16609]
  Location: Cytoplasm
  Evidence for the pathway: by sequence model
